Organism: Homo sapiens
Source: miRTarBase
Content: experimentally tested microRNA to target interactions; genes are those of the organism named

Weak evidence from HITS-CLIP, PMID 23313552 (1):
- RABGEF1 (RAB guanine nucleotide exchange factor 1)

Weak evidence from HITS-CLIP, PMID 23824327 (7):
- DCTN6 (dynactin subunit 6)
- FNIP1 (folliculin interacting protein 1)
- GPSM2 (G protein signaling modulator 2)
- PIP4K2A (phosphatidylinositol-5-phosphate 4-kinase type 2 alpha)
- SPAST (spastin)
- TFCP2 (transcription factor CP2)
- TMPPE (transmembrane protein with metallophosphoesterase domain)

Weak evidence from HITS-CLIP, PMID 27418678 (1):
- MAP4K4 (mitogen-activated protein kinase kinase kinase kinase 4)

Weak evidence from PAR-CLIP, PMID 20371350 (5):
- ZNF805 (zinc finger protein 805)
- KIF3A (kinesin family member 3A)
- PTMA (prothymosin alpha)
- NOLC1 (nucleolar and coiled-body phosphoprotein 1)
- ZBTB18 (zinc finger and BTB domain containing 18)

Weak evidence from PAR-CLIP, PMID 21572407 (3):
RNF146 PRKAB2 PURB

Weak evidence from PAR-CLIP, PMID 22012620 (3):
- ERGIC2 (ERGIC and golgi 2)
- IPO9 (importin 9)
- PRKD3 (protein kinase D3)

Weak evidence from PAR-CLIP, PMID 23592263 (5):
- CREBRF (CREB3 regulatory factor)
- GSE1 (Gse1 coiled-coil protein)
- MKNK2 (MAPK interacting serine/threonine kinase 2)
- RER1 (retention in endoplasmic reticulum sorting receptor 1)
- TMEM64 (transmembrane protein 64)

Weak evidence from PAR-CLIP, PMID 23708386 (1):
- OTUB2 (OTU deubiquitinase, ubiquitin aldehyde binding 2)

Weak evidence from PAR-CLIP, PMID 24398324 (1):
C6orf120

Weak evidence from PAR-CLIP, PMID 26701625 (2):
ARGLU1, WBP11

Weak evidence from PAR-CLIP, PMID 27292025 (1):
- CRCP (CGRP receptor component)

microRNA: hsa-miR-5687
